MNXR156102: 3 hydroxyacyl CoA dehydratase 3 hydroxy 5Z dodedecenyl CoA

Reaction: S 3 hydroxy 5Z dodedecenyl CoA (MNXM1091778) = Trans cis dodedeca 2 5 dienoyl CoA (MNXM1092825) + H2O (WATER)
Not balanced or not checked.

The same reaction in each source database:
- BiGG ECOAH28 (3 hydroxyacyl CoA dehydratase 3 hydroxy 5Z dodedecenyl CoA): H2O H2O + Trans cis dodedeca 2 5 dienoyl CoA = S  3 hydroxy  5Z  dodedecenyl CoA
